Pathway figure: A model for ethylene signalling at the ER membrane in Arabidopsis
Paper: Advances in ethylene signalling: protein complexes at the endoplasmic reticulum membrane. Chuanli Ju, et al. AoB Plants. 2012;2012:pls031. PMC3485614, F1
Text mining of the figure suggests these Homo sapiens genes: RTE1

Caption: A model for ethylene signalling at the ER membrane in Arabidopsis. The initial steps in the ethylene signalling pathway occur at the ER membrane and involve ethylene receptors (represented here by ETR1; ) interacting with the CTR1 serine/threonine protein kinase () and the EIN2 Nramp homologue (). Left: the N-terminal regulatory domain of the CTR1 protein kinase associates with the ethylene receptor histidine kinase (HK) and receiver (R) domains. In the absence of ethylene, the ethylene receptors activate the CTR1 kinase domain (KD) by an unknown mechanism. Active CTR1 somehow represses EIN2. Right: ethylene binding shuts off receptor signalling, such that the CTR1 kinase domain is no longer active, allowing signalling to proceed to EIN2. We postulate that dimerization/monomerization of CTR1 could play a role in activating/inactivating the CTR1 KD, respectively. The biochemical functions of EIN2 have yet to be determined, but downstream of EIN2 there is activation of the nuclear transcription factors EIN3/EIL1 and ERF1, which induce ethylene-responsive gene expression. Interestingly, EIN2 can also associate with ethylene receptors (; ), and in vitro association of EIN2 with the ETR1 receptor is enhanced when ETR1 histidine kinase activity is disrupted (). The P-type ATPase copper transporter, RAN1, provides the copper cofactor required for ethylene binding (), and is important for the biogenesis of the receptors (; ; ), while RTE1 activates the ETR1 receptor by an unknown mechanism (, ). The RTE1 membrane topology is unknown and is speculated here.
